Innate and Adaptive Immune Response to Apoptotic Cells
Innate and Adaptive Immune Response to Apoptotic Cells. YuFeng Peng, et al. J Autoimmun. ;29(4):303-309. PMC2100400, F2

Upper left. Translocation of phosphatidylserine (PS) from the inside to outside of the apoptotic cell membrane allows serum opsonins to bind to PS. Different opsonins interact with different ligands on the phagocyte allowing compartment specific uptake to occur.Lower left. Phosphorylcholine, which is situated on the outside of the cell membrane may be biochemically modified in several ways on apoptotic cells. Caspase 3 activates the calcium independent phospholipase A2 (iPLA2) to cleave the fatty acid from PC, yielding lysoPLA2. LysoPLA2 acts as both an antigen for natural IgM antibodies as well as a chemoattractant for macrophages. PC may be oxidized by reactive oxygen (ROI) intermediates as well. Binding of natural antibodies to apoptotic cells explains, in part, activation of the classical pathway of complement and deposition of C3bi on the cell surface. C3bi serves as a ligand for CR3 and CR4 on phagocytes.

Automatic matches of the figure's words to Homo sapiens gene names (unchecked): GAS6, MFGE8, PC, CRP
